# lactoylglutathione lyase
EC 4.4.1.5
Class: Lyases > Carbon-sulfur lyases > Carbon-sulfur lyases (only sub-subclass identified to date)
Systematic name: (R)-S-lactoylglutathione methylglyoxal-lyase (isomerizing; glutathione-forming)
Also called: methylglyoxalase; aldoketomutase; ketone-aldehyde mutase; glyoxylase I; (R)-S-lactoylglutathione methylglyoxal-lyase (isomerizing)

Reaction
(R)-S-lactoylglutathione = glutathione + 2-oxopropanal

Reactions in KEGG
(R)-S-Lactoylglutathione <=> Glutathione + Methylglyoxal (R02530)

Substrates
(R)-S-lactoylglutathione

Products
glutathione; 2-oxopropanal

Pathways
Pyruvate metabolism (map00620)
Metabolic pathways (map01100)

Comment
Also acts on 3-phosphoglycerol-glutathione.

Orthologs
lactoylglutathione lyase (GLO1, gloA, K01759): human GLO1; budding yeast GLO1; Arabidopsis AT1G08110, GLX1, AT1G67280; E. coli gloA

History
EC 4.4.1.5 created 1961

References
Ekwall K and Mannervik B. The stereochemical configuration of the lactoyl group of S-lactoylglutathionine formed by the action of glyoxalase I from porcine erythrocytes and yeast. Biochim Biophys Acta 297:297-9 (1973) PMID:4574550
RACKER E. The mechanism of action of glyoxalase. J Biol Chem 190:685-96 (1951) PMID:14841219
